# dimethylamine corrinoid protein
KEGG ortholog K16179
Symbol: mtbC

[Reactions catalysed]
  Dimethylamine + Coenzyme M <=> 2-(Methylthio)ethanesulfonate + Methylamine (R09999)

[Pathways]
  Methane metabolism (map00680)
  Metabolic pathways (map01100)
  Microbial metabolism in diverse environments (map01120)
  Carbon metabolism (map01200)

[Modules]
  Methanogenesis, methylamine/dimethylamine/trimethylamine => methane (M00563)

[Cross-references]
  COG: COG5012

[References]
  Soares JA et al. The residue mass of L-pyrrolysine in three distinct methylamine methyltransferases. J Biol Chem 280:36962-9 (2005) PMID:16096277
